Mechanistic Insight from Preclinical Models of Parkinson’s Disease Could Help Redirect Clinical Trial Efforts in GDNF Therapy
Mechanistic Insight from Preclinical Models of Parkinson’s Disease Could Help Redirect Clinical Trial Efforts in GDNF Therapy. Karen M. Delgado-Minjares, et al. Int J Mol Sci. 2021 Nov;22(21):11702. PMC8583859, F2

The interaction between α-syn and neuroinflammation in PD. (a) Activation of glial cells by pathological α-syn aggregates; (b) Signaling pathways in microglia and astrocytes triggered by interaction with the different aggregation patterns of α-syn; (c) Neuronal and BBB dysfunction triggered by the neuroinflammatory environment. Dash lines indicate the signaling pathway activated by CD36; Question marks and faded green lines indicate the proposed mechanism for oligomeric and fibrillar α-syn interaction with astrocytes, and thick red lines indicate the proinflammatory molecules that lead to dysfunction of the BBB and neural degeneration. Abbreviations: AKT, Protein kinase B; BBB, Blood-brain barrier; C1q, complement component 1q; CD, cluster of differentiation; COX, cyclooxygenase; EP2, E prostanoid receptor 2; ERK2, extracellular signal-regulated kinase 2; FcγR, the gamma chain subunit of Fc receptor; H2O2, hydrogen peroxide; IL, interleukin; MCP-1, Monocyte Chemoattractant Protein-1; MHC, Major Histocompatibility Complex; MMP-9, Matrix metallopeptidase 9; NF-κB, nuclear factor kappa-light-chain-enhancer of activated B cells; NLRP3, NLR family pyrin domain containing 3; P2X7R, P2X7 receptor; PGE2, Prostaglandin E2; PI3K, phosphoinositide 3-kinase; ROS, reactive oxygen species; TLR, Toll-like receptors; TNF-α, tumor necrosis factor-alpha. Created with BioRender.com.

Candidate Homo sapiens genes, from OCR of the figure and alias matching: NLRP3, MT-CO2, CD36, CD4, TLR4, TLR2, IL1B
